Curated chemical-gene interactions, Comparative Toxicogenomics Database
Organism: Gallus gallus

Interactions in context:
- the compound inhibits the reaction [[6-fluorotestosterone co-treated with Norgestrel] binds to and results in increased activity of AR protein] (PMID 33049310)
- the compound binds to and results in decreased activity of ESR1 protein (PMID 33049310)

Compound: 17 alpha-Hydroxyprogesterone Caproate (MeSH D000077713)
